Chic2 (MGI:MGI:1921527)
Organism: Mus musculus
Type: Gene Ontology causal activity model

Annotated activities:
- Chic2 acts causally upstream of or within Golgi to plasma membrane transport [PMID 11257495]
- Chic2 has no recorded molecular function [GO_REF:0000015]
Other statements:
- Chic2 (located in Golgi apparatus) [PMID 11257495]
- Chic2 (located in Golgi-associated vesicle) [PMID 11257495]
- Chic2 (located in plasma membrane) [PMID 11257495]